Ortholog: membrane protein
KEGG ortholog K07058

## Functional classification
* KEGG Orthology (KO) > Not Included in Pathway or Brite > Poorly characterized > General function prediction only

## Genes in model organisms
* Escherichia coli K-12 MG1655: yhjD, yihY
* Bacillus subtilis subsp. subtilis 168: yfkH
* Mycobacterium tuberculosis H37Rv: Rv2707, Rv3335c
* Pseudomonas aeruginosa PAO1: PA0951, PA2751
* Synechocystis sp. PCC 6803: brkB

## Cross-references
* COG: COG1295

## References
* Vijayakumar SR et al. RpoS-regulated genes of Escherichia coli identified by random lacZ fusion mutagenesis. J Bacteriol 186:8499-507 (2004) doi:10.1128/JB.186.24.8499-8507.2004
